MNXR195853: reaction in the MetaNetX namespace

Reaction: 2-formylindan-1-one (MNXM1370734) + H(+) (MNXM1) + pyruvate (MNXM23) = 2-Hydroxy-4-(1-oxo-1,3-dihydro-2H-inden-2-ylidene)-but-2-enoic acid (MNXM1371592) + H2O (WATER)
Mass and charge balanced.
Compounds:
- 2-formylindan-1-one (MNXM1370734; chebi:27534), C10H8O2, charge 0, SMILES O=CC1CC2=C(C=CC=C2)C1=O
- H(+) (MNXM1; mnx:PROTON), H, charge 1, SMILES [H+]
- pyruvate (MNXM23; chebi:15361), C3H3O3, charge -1, SMILES CC(=O)C(=O)[O-]
- 2-Hydroxy-4-(1-oxo-1,3-dihydro-2H-inden-2-ylidene)-but-2-enoic acid (MNXM1371592; keggC:C07718), C13H10O4, charge 0, SMILES O=C(O)/C(O)=C/C=C1\C(=O)CC2=CC=CC=C21
- H2O (WATER; mnx:WATER), H2O, charge 0, SMILES [H]O[H]

The same reaction in each source database:
- KEGG R05538: 2-Hydroxy-4-(1-oxo-1,3-dihydro-2H-inden-2-ylidene)-but-2-enoic acid + H2O <=> 2-Formyl-1-indanone + Pyruvate
